EC 4.2.1.125: dammarenediol II synthase (BRENDA)
Reaction: dammarenediol II = (3S)-2,3-epoxy-2,3-dihydrosqualene + H2O
Class: Lyases > Carbon-oxygen lyases > Hydro-lyases
Synonyms: dammarenediol synthase, dammarenediol-II synthase, DDS, PgDDS1, PNA
BRENDA pathways: ginsenoside metabolism
MetaCyc pathways: ginsenosides biosynthesis

Kushiro, T.; Ohno, Y.; Shibuya, M.; Ebizuka, Y. In vitro conversion of 2,3-oxidosqualene into dammarenediol by Panax ginseng microsomes (1997), Biol. Pharm. Bull., 20, 292-294.
Organisms: Panax ginseng
Reaction and mechanism: dammarenediol II = (3S)-2,3-epoxy-2,3-dihydrosqualene + H2O (cyclization initiated by protonation at the oxirane ring proceeds to form tetracycles. The resulting dammarenyl cation is trapped by stereospecific addition of water at C20 without further rearrangement)
Substrates and products: (3S)-2,3-oxidosqualene + H2O -> (20S)-dammarenediol (substrate is folded in a pre-chair-chair-chair conformation)
Inhibitors (-): 3-((3-cholamidopropyl)dimethylammonio)-1-propanesulfonate (i.e. CHAPS, 0.1%, 30% residual activity); deoxycholate (0.1%, 92% residual activity); n-octyl-beta-D-glucoside (0.1%, 58% residual activity); Triton X-100 (0.1%, 64% residual activity); Tween 20 (0.1%, 23% residual activity)
Localisation: microsome (exclusive localization)
Source tissue: root (hairy root)
pH optimum: 6
Temperature optimum: 30 °C (assay at)

Tansakul, P.; Shibuya, M.; Kushiro, T.; Ebizuka, Y. Dammarenediol-II synthase, the first dedicated enzyme for ginsenoside biosynthesis, in Panax ginseng (2006), FEBS Lett., 580, 5143-5149.
Organisms: Panax ginseng
Protein: DDS (Q08IT1)
Substrates and products: (S)-2,3-oxidosqualene + H2O -> (20S)-dammarenediol (product: S-isomer is the sole product, water addition to the dammarenyl cation intermediate is stereospecific)
Source tissue: cell culture (hairy root culture); root (hairy root culture)
Subunits: x * 88300, calculated
Molecular weight: 88300 Da (x * 88300, calculated)
Cloning: functional expression in Sacchaormyces cerevisiae
Names used: dammarenediol-II synthase; PNA

Han, J.Y.; Kwon, Y.S.; Yang, D.C.; Jung, Y.R.; Choi, Y.E. Expression and RNA interference-induced silencing of the dammarenediol synthase gene in Panax ginseng (2006), Plant Cell Physiol., 47, 1653-1662.
Organisms: Panax ginseng
Protein: DDS (Q08IT1)
Substrates and products: (S)-2,3-oxidosqualene + H2O -> (20S)-dammarenediol + hydroxydammarenone
Activators (+): methyl jasmonate (up-regulation of enzyme expression)
Source tissue: flower bud (higher expression compared with root, leaf and petiole); leaf (higher expression in flower bud compared with root, leaf and petiole); petiole (higher expression in flower bud compared with root, leaf and petiole); root (higher expression in flower bud compared with root, leaf and petiole)
Variants: expression in Saccharomyces cerevisiae mutant lacking lanosterol synthase results in production of dammarenediol and hydroxydammarenone. Silencing of gene expression by RNAi leads to a reduction of ginsenoide production to 84.5% in roots
Subunits: x * 88400, calculated
Molecular weight: 88400 Da (x * 88400, calculated)
Names used: dammarenediol synthase

Kim, O.T.; Kim, S.H.; Ohyama, K.; Muranaka, T.; Choi, Y.E.; Lee, H.Y.; Kim, M.Y.; Hwang, B. Upregulation of phytosterol and triterpene biosynthesis in Centella asiatica hairy roots overexpressed ginseng farnesyl diphosphate synthase (2010), Plant Cell Rep., 29, 403-411.
Organisms: Centella asiatica
Function: physiological function (Centella asiatica hairy roots overexpressing ginseng farnesyl diphosphate synthase show higher levels of dammarenediol synthase and cycloartenol synthase mRNA when compared with the controls. No differences are detected in expression of the squalene synthase gene. The upregulation of dammarenediol synthase transcripts suggests that FPS may result in alterations in triterpene biosynthesis capacity. Squalene contents in the T17, T24, and T27 lines increase to 1.1-, 1.3- and 1.5fold those in the controls, respectively. The total sterol contents in the T24 line are approximately three times higher than those of the controls)
Source tissue: hairy root

Kim, O.T.; Lee, J.W.; Bang, K.H.; Kim, Y.C.; Hyun, D.Y.; Cha, S.W.; Choi, Y.E.; Jin, M.L.; Hwang, B. Characterization of a dammarenediol synthase in Centella asiatica (L.) Urban (2009), Plant Physiol. Biochem., 47, 998-1002.
Organisms: Centella asiatica
Substrates and products: (3S)-2,3-oxidosqualene + H2O -> (20S)-dammarenediol (product: the accumulated product was confirmed as dammarenediol)
Variants: functionally expressed in the lanosterol synthase-deficient yeast mutant erg7
Cloning: expression in Saccharomyces cerevisiae
Names used: DDS

Hu, W.; Liu, N.; Tian, Y.; Zhang, L. Molecular cloning, expression, purification, and functional characterization of dammarenediol synthase from Panax ginseng (2013), BioMed Res. Int., 2013, 285740.
Organisms: Panax ginseng
Protein: DDS (Q08IT1)
Natural substrates and products: (3S)-2,3-epoxy-2,3-dihydrosqualene + H2O -> dammarenediol II
Substrates and products: LC-MS analysis of substrate and product amounts
Function: metabolism (the enzyme is involved in the ginsenoside biosynthetic pathway catalyzing the first committed step, the cyclization of 2,3-oxidosqualene to dammarenediol); close correlation of dammarenediol synthetase and saponin production in vitro
Source tissue: root
Subunits: x * 84600, about, sequence calculation, x * 89000, recombinant His-tagged enzyme, SDS-PAGE
Molecular weight: 84600 Da (x * 84600, about, sequence calculation, x * 89000, recombinant His-tagged enzyme, SDS-PAGE); 89000 Da (x * 84600, about, sequence calculation, x * 89000, recombinant His-tagged enzyme, SDS-PAGE)
Cloning: DNA and amino acid sequence determination and analysis, recombinant expression of functional His-tagged enzyme in Escherichia coli strains Origami B (DE3) amd Rosetta (DE3)
Purification: recombinant His-tagged enzyme from Escherichia coli strains Origami B (DE3) amd Rosetta (DE3) by nickel affinity chromatography
Names used: dammarenediol synthase

Wang, L.; Zhao, S.J.; Cao, H.J.; Sun, Y. The isolation and characterization of dammarenediol synthase gene from Panax quinquefolius and its heterologous co-expression with cytochrome P450 gene PqD12H in yeast (2014), Funct. Integr. Genomics, 14, 545-557.
Organisms: Panax quinquefolius
Protein: DS (M4WEZ8) (gene PqDS)
Natural substrates and products: (3S)-2,3-epoxy-2,3-dihydrosqualene + H2O -> dammarenediol II
Expression: up-regulated (transcription increase of gene PqDS in the methyl jasmonate-induced hairy roots)
Source tissue: hairy root
Subunits: x * 88400, about, sequence calculation
Molecular weight: 88400 Da (x * 88400, about, sequence calculation)
Cloning: gene PqDS, DNA and amino acid sequence determination and analysis, sequence comparisons and phylogenetic tree, ectopic heterologous co-expression with cytochrome P450 gene PqD12H in Saccharomyces cerevisiae
Names used: dammarenediol synthase

Liang, Y.; Zhao, S.; Xu, L.; Zhang, X. Heterologous expression of dammarenediol synthase gene in an engineered Saccharomyces cerevisiae (2012), Lett. Appl. Microbiol., 55, 323-329.
Organisms: Panax ginseng
Protein: DDS (Q08IT1)
Natural substrates and products: (3S)-2,3-epoxy-2,3-dihydrosqualene + H2O -> dammarenediol II
Function: metabolism (the enzyme catalyzes the first step in biosynthetic pathway of ginsenosides, overview)
Localisation: lipid particle; membrane (transmembrane enzyme); microsome
Source tissue: hairy root
Cloning: expression in an engineered strain of Saccharomyces cerevisiae strain 31147 from vector pAUR123, the enzyme is contained in microsomes, lipid particles, and total yeast homogenate
Purification: recombinnat enzyme from Saccharomyces cerevisiae strain 31147 lipid particles, solubilization by Triton X-100
Names used: dammarenediol synthase

Lee, M.H.; Han, J.Y.; Kim, H.J.; Kim, Y.S.; Huh, G.H.; Choi, Y.E. Dammarenediol-II production confers TMV tolerance in transgenic tobacco expressing Panax ginseng dammarenediol-II synthase (2012), Plant Cell Physiol., 53, 173-182.
Organisms: Panax ginseng
Protein: DDS (Q08IT1) (gene PgDDS)
Natural substrates and products: (3S)-2,3-epoxy-2,3-dihydrosqualene + H2O -> dammarenediol II (dammarenediol-II is a ginsenoside precursor)
Substrates and products: (3S)-2,3-epoxy-2,3-dihydrosqualene + H2O -> dammarenediol II (product: GC-MS product analysis)
Function: metabolism (the enzyme catalyzes the first step in the synthesis of dammarane-type ginsenoside, the cyclization of 2,3-oxidosqualene to dammarenediol-II, overview)
Source tissue: root
Cloning: gene PgDDS, functional expression in Nicotiana tabacum cv. Xanthi leaves using Agrobacterium strain GV3101, the heterologous expression confers resistance to Tobacco mosaic virus. Expression profile of PgDDS trangenic tobacco plants, overview. Production of dammarenediol-II in transgenic tobacco stimulates the expression of tobacco pathogenesis-related genes (PR1 and PR2) under both virus-untreated and -treated conditions
Names used: dammarenediol-II synthase

Han, J.Y.; Wang, H.Y.; Choi, Y.E. Production of dammarenediol-II triterpene in a cell suspension culture of transgenic tobacco (2014), Plant Cell Rep., 33, 225-233.
Organisms: Panax ginseng
Protein: DDS (Q08IT1) (gene PgDDS1)
Natural substrates and products: (3S)-2,3-epoxy-2,3-dihydrosqualene + H2O -> dammarenediol II
Function: metabolism (the enzyme catalyzes the first step in the biosynthetic pathway for ginsenosides in Panax ginseng, overview); physiological function (dammarenediol-II synthase catalyzes the cyclization of 2,3-oxidosqualene to dammarenediol-II, which is the basic triterpene skeleton in dammarene-type saponin (ginsenosides) in Panax ginseng. Dammarenediol-II is present in the roots of Panax ginseng in trace amounts because it is an intermediate product in triterpene biosynthesis)
Expression: up-regulated (induction by methyl jasmonate, overview)
Source tissue: root
Cloning: recombinant expression in Nicotiana tabacum cv. Xanthi leaves using transfection via Agrobacterium tumefaciens strain LBA4404, accumulation of dammarenediol-II in transgenic tobacco plants occurred in an organ-specific manner in descending order: roots, stems, leaves, flower buds, and transgenic cell suspension line 14 exhibits a high amount, overview
Application: synthesis (the production of dammarenediol-II in a cell suspension culture of transgenic tobacco can be applied to the large-scale production of this compound and utilized as a source of pharmacologically active medicinal materials)
Names used: dammarenediol-II synthase; PgDDS1

Li, D.; Zhang, Q.; Zhou, Z.; Zhao, F.; Lu, W. Heterologous biosynthesis of triterpenoid dammarenediol-II in engineered Escherichia coli (2016), Biotechnol. Lett., 38, 603-609 .
Organisms: Panax ginseng
Protein: DDS (Q08IT1)
Natural substrates and products: (3S)-2,3-epoxy-2,3-dihydrosqualene + H2O <=> dammarenediol II
Variants: heterologous biosynthesis of triterpenoid dammarenediol-II, the precursor of dammarane-type tetracyclic ginsenosides, in engineered Escherichia coli strain BL21(DE3) by expressing the enzyme, and coexpressing squalene synthase, squalene epoxidase, and NADPH-cytochrome P450 reductase from Saccharomyces cerevisiae, and squalene epoxidase from Methylococcus capsulatus, as well as NADPH-cytochrome P450 reductase from Arabidopsis thaliana, and thereby reconstituting the 2,3-oxidosqualene-derived triterpenoid biosynthetic pathway. Method evaluation and optimization, overview
pH optimum: 7.5
Temperature optimum: 25 °C
Cloning: gene PNA, recombinant expression in Escherichia coli strain BL21(DE3), coexpression of squalene synthase (UniProt ID P29704), squalene epoxidase (UniProt ID P32476), and NADPH-cytochrome P450 reductase (UniProt ID P16603) from Saccharomyces cerevisiae, and squalene epoxidase (UniProt ID Q603D5) from Methylococcus capsulatus, as well as NADPH-cytochrome P450 reductase from Arabidopsis thaliana (UniProt ID Q9SB48)
Names used: dammarenediol-II synthase; DDS; PNA

Liu, T.; Zhang, X.; Zhao, F.; Lu, W. Molecular simulation and catalytic active sites identification of dammarenediol-II synthase (2017), J. Beijing Inst. Technol., 26, 563-570 .
Organisms: Panax ginseng
Protein: DDS (Q08IT1)
Reaction and mechanism: dammarenediol II = (3S)-2,3-epoxy-2,3-dihydrosqualene + H2O (an unusually complex and flexible reaction mechanism generates this ring system. As a general mechanism, firstly (3S)-2,3-oxidosqualene adopts a preorganized chair-chair-chair conformation, and activated by cationic attack. Then the oxirane ring of (3S)-2,3-oxidosqualene opens, following with a cascade of cation-olefin cyclizations, and generates a cyclic C-20 dammarenyl cation)
Natural substrates and products: (3S)-2,3-epoxy-2,3-dihydrosqualene + H2O <=> dammarenediol II
Substrates and products: dammarenediol-II synthase (DS) is a kind of 2,3-oxidosqualene-triterpene cyclase that catalyses 2,3-oxidosqualene to form dammarenediol-II. The substrate 2,3-oxidosqualene is cyclized by the enzyme at specific sites, and its particular 6-6-6-5 tetracyclic triterpenoid structure can be developed
Function: three-dimensional structure and catalytic active sites structures of dammarenediol-II synthase by homology modeling using human oxidosqualene cyclase 3D models (PDB IDs 1W6K and 1W6J) as templates and by molecular docking simulation between enzyme model and product dammarenediol-II, overview. Residues C568 and C264 play significant roles in the catalytic process of the enzyme. Active site residues are identified: Asp488 initiates the ring forming reaction by protonating the 2,3-oxirane ring, and is activated by strong polar amino acid Cys489 and Cys568. Aromatic residues Trp421, Phe477, Trp538, Tyr263 and Tyr732 may stabilize the intermediate conformation during the cyclization. Cys264, Tyr268 and Ile559 may have relation with a substrate channel that guides 2,3-oxidosqualene into the active site cavity
Variants: C264A (site-directed mutagenesis, the mutant shows 53% decreased activity compared to the wild-type enzyme); C489A (site-directed mutagenesis, the mutant shows highly decreased activity compared to the wild-type enzyme); C568A (site-directed mutagenesis, the mutant shows slightly increased activity compared to the wild-type enzyme); D488A (site-directed mutagenesis, the mutant shows highly decreased activity compared to the wild-type enzyme); F477A (site-directed mutagenesis, the mutant shows highly decreased activity compared to the wild-type enzyme); I559A (site-directed mutagenesis, the mutant shows highly decreased activity compared to the wild-type enzyme); W421A (site-directed mutagenesis, the mutant shows highly decreased activity compared to the wild-type enzyme); W538A (site-directed mutagenesis, the mutant shows highly decreased activity compared to the wild-type enzyme); W616A (site-directed mutagenesis, the mutant shows highly decreased activity compared to the wild-type enzyme); Y263A (site-directed mutagenesis, the mutant shows highly decreased activity compared to the wild-type enzyme); Y268A (site-directed mutagenesis, the mutant shows highly decreased activity compared to the wild-type enzyme); Y732A (site-directed mutagenesis, the mutant shows highly decreased activity compared to the wild-type enzyme)
Subunits: three-dimensional structure and catalytic active sites structures of dammarenediol-II synthase, homology modelling, overview
Cloning: gene DDS, recombinant expression in Saccharomyces cerevisiae strain WTE (strain W303-1a integrated with pRS304-tHMG1 and pRS405-ERG20) from TEF1p-DS-ADH3t vector
Names used: dammarenediol-II synthase; DDS

Liu, X.B.; Liu, M.; Tao, X.Y.; Zhang, Z.X.; Wang, F.Q.; Wei, D.Z. Metabolic engineering of Pichia pastoris for the production of dammarenediol-II (2015), J. Biotechnol., 216, 47-55 .
Organisms: Panax ginseng
Protein: DDS (Q08IT1)
Natural substrates and products: (3S)-2,3-epoxy-2,3-dihydrosqualene + H2O <=> dammarenediol II
Function: physiological function (dammarenediol-II synthase gene (PgDDS) from Panax ginseng is responsible for the cyclization of 2,3-oxidosqualene to dammarenediol-II, the nucleus of dammarane-type ginsenosides, which are a group of active triterpenoids exhibiting various pharmacological activities)
Variants: metabolic engineering of Pichia pastoris strain GS115 for the high yield production of dammarenediol-II, based on the native triterpene synthetic pathway, a dammarenediol-II synthetic pathway is established in Pichia pastoris by introducing a dammarenediol-II synthase gene (PgDDS) from Panax ginseng. To increase the supply of 2,3-oxidosqualene, the ERG1 gene, which is responsible for 2,3-oxidosqualene synthesis, is coexpressed. And to reduce competition for 2,3-oxidosqualene from ergosterol biosynthesis without affecting the normal growth of Pichia pastoris, the ERG7gene, which is responsible for conversion of 2,3-oxidosqualene to lanosterol, is downregulated by replacing its native promoter with a thiamine-repressible promoter, using a marker-recycling and gene-targeting Cre- lox71/66 system, developed for Pichia pastoris. Method evaluation and optimization, overview
pH optimum: 7.4 (assay at)
Temperature optimum: 30 °C (assay at)
Cloning: gene DDS, recombinant expression in Pichia pastoris using the promoter of the AOX1 gene, coexpression with an ERG1 gene and an ERG7 gene
Names used: dammarenediol-II synthase; DDS; PgDDS; PNA

Cheng, C.; Wu, W.; Huang, B.; Liu, L.; Luo, P.; Zhou, H. SNPs of dammarenediol synthase gene were associated with the accumulation of ginsenosides in DAMAYA ginseng, a cultivar of Panax ginseng C. A. Mey (2016), Phytochem. Lett., 17, 194-200 .
Organisms: Panax ginseng
Protein: DDS (Q08IT1) (cv. DAMAYA)
Natural substrates and products: (3S)-2,3-epoxy-2,3-dihydrosqualene + H2O <=> dammarenediol II
Substrates and products: (3S)-2,3-epoxy-2,3-dihydrosqualene + H2O <=> dammarenediol II
Function: determination of ginsenosides, i.e. Rg1, Re, F11, Rf, S-Rh1, Rg2, Rb1, R-Rh1, Rc, F1, R0, Rb2, Rb3, Rd, F2, S-Rg3, R1, and R-Rg3, in Panax ginseng cv. DAMAYA. The ginsenoside contents, of such as Rf, Rg1 and F1, change with the gene mutation Panax ginseng; physiological function dammarenediol synthase is a key enzyme in the biosynthetic process of ginsenosides
Variants: identification of single nucleotide polymorphisms in different samples of Panax ginseng cultivar DAMAYA, specific single nucleotide polymorphisms (SNPs) of the DDS gene might be associated with the accumulation of some ginsenosides in DAMAYA ginseng and thus can be used for varietal characterization, molecular identification, qualitative evaluation of ginseng-type medicinal materials, or gene engineering and ginseng breeding. The ginsenoside contents, of such as Rf, Rg1 and F1, change with the gene mutation Panax ginseng
Cloning: gene DDS, genotyping of cv. DAMAYA, identification of single nucleotide polymorphisms
Names used: dammarenediol synthase

Huang, Z.; Lin, J.; Cheng, Z.; Xu, M.; Huang, X.; Yang, Z.; Zheng, J. Production of dammarane-type sapogenins in rice by expressing the dammarenediol-II synthase gene from Panax ginseng C.A. Mey (2015), Plant Sci., 239, 106-114 .
Organisms: no activity in Oryza sativa, Panax ginseng
Protein: DDS (Q08IT1) [Panax ginseng]
Natural substrates and products: (3S)-2,3-epoxy-2,3-dihydrosqualene + H2O <=> dammarenediol II [Panax ginseng]
Variants: establishment of dammarane-type ginsenosides synthesis from 2,3-oxidosqualene in Oryza sativa by expression of dammarenediol-II synthase from Panax ginseng resulting in a dammarane-type sapogenin 20(S)-protopanaxadiol (PPD) content of 0.35-0.59 mg/gdw and a dammarane-type sapogenin 20(S)-protopanaxatriol (PPT) content of 0.23-0.43 mg/g dry weight in the transgenic rice plants [Panax ginseng]
Cloning: gene DDS, functional recombinant overexpression in Oryza sativa cv. Shuhui 527 plants using the Agrbacterium tumefaciens transfection method, transfer-DNA (T-DNA) insertion sites in homozygous lines of the T2 generation are determined by using high-efficiency thermal asymmetric interlaced PCR (hiTAIL-PCR), quantitative RT-PCR expression analysis [Panax ginseng]
Names used: dammarenediol-II synthase [Panax ginseng]; DDS [Panax ginseng]